A drug

[Properties]
* Formula: C18H19N3O. HCl
* Exact mass: 329.1295
* Mol weight: 329.8239

[Efficacy]
* Anti-emetic, Serotonin 5-HT3 receptor antagonist

[Pathways of the targets]
* Serotonergic synapse (hsa04726)

[Interactions]
* Drug interaction

[Class]
* Gastrointestinal agent
* DG01762  Antiemetic

This drug is Galdansetron hydrochloride (USAN).
KEGG drug D04294

[Classification]
* Target-based classification of drugs > Ion channels > Ligand-gated ion channels > Serotonin > HTR3

[Cross-references]
* CAS: 156712-35-5
* PubChem: 47206226
* ChEMBL: CHEMBL2106790
* LigandBox: D04294
